MNXR144149: reaction in the MetaNetX namespace

Reaction: 2-trans-(+)-abscisate + 2 an oxidized flavin + 3 H2O = 2 a reduced flavin + 2 O2 + trans-abscisic alcohol
Not balanced or not checked.
Compounds:
- 2-trans-(+)-abscisate (MNXM725932; chebi:62421), C15H19O4, charge -1, SMILES CC1=CC(=O)CC(C)(C)[C@@]1(O)/C=C/C(C)=C/C(=O)[O-]
- an oxidized flavin (MNXM729100; chebi:60531), C12H8N4O2*, charge -1, SMILES [*]N1C2=CC(C)=C(C)C=C2N=C2C(=O)[N-]C(=O)N=C21
- H2O (WATER; mnx:WATER), H2O, charge 0, SMILES [H]O[H]
- a reduced flavin (MNXM728238; chebi:62787), C12H11N4O2*, charge 0, SMILES [*]N1C2=CC(C)=C(C)C=C2NC2=C1NC(=O)NC2=O
- O2 (MNXM735438; chebi:15379), O2, charge 0, SMILES O=O
- trans-abscisic alcohol (MNXM87593; chebi:27068), C15H22O3, charge 0, SMILES CC1=CC(=O)CC(C)(C)[C@@]1(O)/C=C/C(C)=C/CO
EC numbers: 1.14.14

The same reaction in each source database:
- MetaCyc RXN4FS-23: trans-abscisic alcohol + 2 a reduced [NADPH-hemoprotein reductase] + 2 dioxygen => 2-trans-abscisate + 2 an oxidized [NADPH-hemoprotein reductase] + 3 H2O + H+
